Pathway figure: MRN complex activates possible (alternative) pathways at DSBs
Paper: The MRE11–RAD50–NBS1 Complex Conducts the Orchestration of Damage Signaling and Outcomes to Stress in DNA Replication and Repair. Aleem Syed, et al. Annu Rev Biochem. 2018 Jun 20;87:263-294. PMC6076887, Figure 3
Possible Homo sapiens genes, matched automatically to the figure's text: BRCA1, RAD17, ATM, DNA2, EXO1, MDC1, BRCA2, ATR, ATRIP, RAD51, TOPBP1

Caption: The MRN complex activates possible (alternative) pathways at DSBs. The MRN complex can initially be recruited to a DSB by RAD17 and activates the ATM kinase. Once activated, ATM phosphorylates downstream substrates including MDC1, which in turn recruits MRN, and the ATM signal is further amplified at the DSB. ATM checkpoint signaling leads to cell cycle regulation through CHK2 activation ( far left). On the basis of the cell cycle phase and nature of the DSB ends, DSBs are channeled through either HR or NHEJ for repair (central paths). In HR, the MRN complex initiates the 5΄ resection followed by long-range resection by EXO1 or DNA2. The resulting 3΄ ssDNA overhangs are loaded with ssDNA-binding protein RPA. The RPA-coated ssDNA can activate a second checkpoint pathway: ATR signaling. ATR is recruited to the RPA-coated ssDNA through ATRIP and RPA interaction. Then the RAD17–RFC clamp loading complex loads the 9–1–1 (RAD9–HUS1–RAD1) checkpoint clamp at the ssDNA and dsDNA junction on the RPA-coated ssDNA arms. The ATR activator TopBP1 is loaded by RAD9, leading to activation of CHK1 kinase and cell cycle regulation. For high-fidelity DSB repair, the BRCA2–RAD51 complex nucleates the formation of RAD51 nucleofilaments and displaces RPA from ssDNA. RAD51 nucleofilaments promote homology search and strand invasion in association with BRCA1–BARD1 for error-free HR repair through the resolution of repair intermediates. The two NHEJ pathways (right) depend upon DNA-PKcs and MRN–CtIP. In C-NHEJ, DSB ends are bluntly fused through Ku70/80–DNA-PKcs complex tethering, Artemis-mediated end processing, ligase IV, and XLF-XRCC4 scaffolding factor–mediated ligation. The C-NHEJ is independent of the MRN complex; however, MMEJ operates through MRN–CtIP-mediated resection followed by priming based on microhomology, flap removal, and gap filling. Abbreviations: ATM, ataxia-telangiectasia mutated; ATR, ataxia-telangiectasia and RAD3-related; ATRIP, ATR-interacting protein; C-NHEJ, canonical nonhomologous end joining; DNA-PKcs, DNA-dependent protein kinase catalytic subunit; DSB, double-strand break; HR, homologous recombination; MMEJ, microhomology-mediated end joining; MRE11, meiotic recombination 11 homolog 1; MRN, MRE11–RAD50–NBS1 complex; NBS1, Nijmegen breakage syndrome protein 1; NHEJ, nonhomologous end joining; RAD50, DNA repair protein RAD50; RFC, replication factor C; RPA, replication protein A; ssDNA, single-stranded DNA.
